(4R,7R)-7-hydroxy-4-isopropenyl-7-methyloxepan-2-one (cpd37891) in ModelSEED biochemistry

formula C10H16O3, charge 0; SMILES C=C(C)[C@@H]1CC[C@](C)(O)OC(=O)C1; InChIKey ZZVPZXLETLTSEB-PSASIEDQSA-N

Synonyms: (4R,7R)-7-hydroxy-7-methyl-4-(prop-1-en-2-yl)oxepan-2-one

ChEBI 138597

Formed in:
- NADPH + O2 + H+ + (1S,4R)-1-Hydroxy-2-oxolimonene => H2O + NADP + (4R,7R)-7-hydroxy-4-isopropenyl-7-methyloxepan-2-one (rxn53494)
Consumed in:
- (4R,7R)-7-hydroxy-4-isopropenyl-7-methyloxepan-2-one => H+ + (3R)-3-Isopropenyl-6-oxoheptanoate (rxn53781)